Curated chemical-gene interactions, Comparative Toxicogenomics Database
Organism: Mus musculus

The compound results in increased activity of protein:
- Trpc6 (PMID 31054997)

Interactions in context:
- SAR7334 inhibits the reaction [the compound results in increased activity of TRPC6 protein] (PMID 31054997)

Effects on cell and tissue processes:
- [the compound results in increased activity of TRPC6 protein] which results in increased channel activity, in HEK293 Cells (PMID 31054997)
- SAR7334 inhibits the reaction [[the compound results in increased activity of TRPC6 protein] which results in increased channel activity], in HEK293 Cells (PMID 31054997)

Compound: conocarpan (MeSH C447284)
